aristolochic acid I (part 2 of 2)
Mus musculus, Comparative Toxicogenomics Database, MeSH C000228

- epacadostat inhibits the reaction [aristolochic acid I results in increased collagen fibril organization], in Kidney (PMID 39547317)
- aristolochic acid I affects creatinine metabolic process, in Serum (PMID 39098565)
- aristolochic acid I affects creatinine metabolic process, in Blood, Serum (PMID 39875057)
- [aristolochic acid I affects creatinine metabolic process] which results in increased abundance of Creatinine, in Serum (PMID 39098565)
- aristolochic acid I results in decreased creatinine metabolic process, in Serum (PMID 26204831)
- aristolochic acid I results in decreased creatinine metabolic process, in Blood (PMID 31009690)
- [aristolochic acid I results in decreased creatinine metabolic process] which results in increased abundance of Creatinine, in Serum (PMID 26204831)
- [aristolochic acid I results in decreased creatinine metabolic process] which results in increased abundance of Creatinine, in Blood (PMID 31009690)
- aristolochic acid I results in increased creatinine metabolic process, in Serum (PMID 39547317)
- [aristolochic acid I results in increased creatinine metabolic process] which results in increased abundance of Creatinine, in Serum (PMID 39547317)
- baicalin inhibits the reaction [aristolochic acid I results in decreased creatinine metabolic process], in Serum (PMID 26204831)
- baicalin inhibits the reaction [[aristolochic acid I results in decreased creatinine metabolic process] which results in increased abundance of Creatinine], in Serum (PMID 26204831)
- epacadostat inhibits the reaction [[aristolochic acid I results in increased creatinine metabolic process] which results in increased abundance of Creatinine], in Serum (PMID 39547317)
- aristolochic acid I results in increased DNA modification, in Kidney (PMID 27557898)
- aristolochic acid I results in increased DNA modification, in Liver (PMID 27557898)
- aristolochic acid I results in increased DNA modification, in Urinary Bladder (PMID 27557898)
- aristolochic acid I results in increased DNA modification, in Lung (PMID 27557898)
- aristolochic acid I results in increased DNA modification, in Stomach (PMID 27557898)
- aristolochic acid I results in increased DNA modification, in Intestine, Small (PMID 27557898)
- aristolochic acid I results in increased DNA modification, in Colon (PMID 27557898)
- aristolochic acid I results in increased extracellular microvesicle biogenesis, in Bone Marrow, Macrophages (PMID 34677723)
- [aristolochic acid I results in increased extracellular microvesicle biogenesis] which results in increased expression of ARF6 protein, in Bone Marrow, Macrophages, Extracellular Vesicles (PMID 34677723)
- [aristolochic acid I results in increased extracellular microvesicle biogenesis] which results in increased expression of CD63 protein, in Bone Marrow, Macrophages, Extracellular Vesicles (PMID 34677723)
- [aristolochic acid I results in increased extracellular microvesicle biogenesis] which results in increased expression of TSG101 protein, in Bone Marrow, Macrophages, Extracellular Vesicles (PMID 34677723)
- [aristolochic acid I results in increased extracellular microvesicle biogenesis] which results in increased susceptibility to aristolochic acid I, in Kidney (PMID 34677723)
- [aristolochic acid I results in increased extracellular microvesicle biogenesis] which results in increased susceptibility to aristolochic acid I, in Kidney Tubules, Epithelial Cells (PMID 34677723)
- [[aristolochic acid I results in increased extracellular microvesicle biogenesis] which results in increased susceptibility to aristolochic acid I] which results in increased expression of CASP3 protein modified form, in Kidney (PMID 34677723)
- [[aristolochic acid I results in increased extracellular microvesicle biogenesis] which results in increased susceptibility to aristolochic acid I] which results in increased expression of CASP3 protein modified form, in Kidney Tubules, Epithelial Cells (PMID 34677723)
- [[aristolochic acid I results in increased extracellular microvesicle biogenesis] which results in increased susceptibility to aristolochic acid I] which results in increased expression of HAVCR1 protein, in Kidney (PMID 34677723)
- [[aristolochic acid I results in increased extracellular microvesicle biogenesis] which results in increased susceptibility to aristolochic acid I] which results in increased expression of HAVCR1 protein, in Kidney Tubules, Epithelial Cells (PMID 34677723)
- [[aristolochic acid I results in increased extracellular microvesicle biogenesis] which results in increased susceptibility to aristolochic acid I] which results in increased expression of NOX4 protein, in Kidney (PMID 34677723)
- [[aristolochic acid I results in increased extracellular microvesicle biogenesis] which results in increased susceptibility to aristolochic acid I] which results in increased expression of NOX4 protein, in Kidney Tubules, Epithelial Cells (PMID 34677723)
- [[aristolochic acid I results in increased extracellular microvesicle biogenesis] which results in increased susceptibility to aristolochic acid I] which results in increased positive regulation of apoptotic process, in Kidney (PMID 34677723)
- aristolochic acid I results in decreased glucose homeostasis, in Blood (PMID 31009690)
- [aristolochic acid I results in decreased glucose homeostasis] which results in increased abundance of Blood Glucose, in Blood (PMID 31009690)
- aristolochic acid I results in increased glutathione metabolic process, in Blood (PMID 34677723)
- [aristolochic acid I results in increased glutathione metabolic process] which results in decreased abundance of Glutathione, in Blood (PMID 34677723)
- aristolochic acid I affects heterocycle metabolic process, in Serum (PMID 39098565)
- [aristolochic acid I affects heterocycle metabolic process] which affects the abundance of 2-phosphoglycerate, in Serum (PMID 39098565)
- [aristolochic acid I affects heterocycle metabolic process] which results in increased abundance of indole-3-lactic acid, in Serum (PMID 39098565)
- [aristolochic acid I affects heterocycle metabolic process] which results in increased abundance of nicotinuric acid, in Serum (PMID 39098565)
- [aristolochic acid I affects heterocycle metabolic process] which results in increased abundance of Saccharin, in Serum (PMID 39098565)
- aristolochic acid I affects hydrocarbon metabolic process, in Serum (PMID 39098565)
- [aristolochic acid I affects hydrocarbon metabolic process] which results in decreased abundance of ar-turmerone, in Serum (PMID 39098565)
- [aristolochic acid I affects hydrocarbon metabolic process] which results in increased abundance of 4-ethylphenol, in Serum (PMID 39098565)
- aristolochic acid I affects kynurenine metabolic process, in Serum (PMID 39547317)
- [aristolochic acid I affects kynurenine metabolic process] which results in decreased abundance of N'-formylkynurenine, in Serum (PMID 39547317)
- [aristolochic acid I affects kynurenine metabolic process] which results in increased abundance of 3-hydroxykynurenine, in Serum (PMID 39547317)
- [aristolochic acid I affects kynurenine metabolic process] which results in increased abundance of Kynurenic Acid, in Serum (PMID 39547317)
- [aristolochic acid I affects kynurenine metabolic process] which results in increased abundance of Kynurenine, in Serum (PMID 39547317)
- [aristolochic acid I results in increased negative regulation of oxidoreductase activity] which results in decreased lactate dehydrogenase activity, in Testis (PMID 31009690)
- aristolochic acid I affects lactone metabolic process, in Serum (PMID 39098565)
- [aristolochic acid I affects lactone metabolic process] which results in increased abundance of novapikromycin, in Serum (PMID 39098565)
- aristolochic acid I results in decreased learning (PMID 33186629)
- aristolochic acid I results in increased leukocyte migration involved in inflammatory response, in Kidney (PMID 37084829, 39547317)
- epacadostat inhibits the reaction [aristolochic acid I results in increased leukocyte migration involved in inflammatory response], in Kidney (PMID 39547317)
- aristolochic acid I affects lipid metabolic process, in Serum (PMID 39098565)
- [aristolochic acid I affects lipid metabolic process] which results in decreased abundance of 1,2-oleoylphosphatidylcholine, in Serum (PMID 39098565)
- [aristolochic acid I affects lipid metabolic process] which results in increased abundance of 1-oleoyl lysophosphatidylcholine, in Serum (PMID 39098565)
- aristolochic acid I results in increased lipid oxidation, in Blood (PMID 34677723)
- [aristolochic acid I results in increased lipid oxidation] which results in increased abundance of Malondialdehyde, in Blood (PMID 34677723)
- [aristolochic acid I results in increased negative regulation of ligase activity] which results in decreased long-chain fatty acid-CoA ligase activity, in Testis (PMID 31009690)
- aristolochic acid I results in increased macrophage migration, in Kidney Tubules (PMID 37084829)
- aristolochic acid I results in decreased memory (PMID 33186629)
- aristolochic acid I affects mitochondrial calcium ion homeostasis, in Liver, Cell Line, Tumor, Mitochondria (PMID 39426658)
- [aristolochic acid I affects mitochondrial calcium ion homeostasis] which results in increased abundance of Calcium, in Liver, Cell Line, Tumor, Mitochondria (PMID 39426658)
- Ru265 inhibits the reaction [[aristolochic acid I affects mitochondrial calcium ion homeostasis] which results in increased abundance of Calcium], in Liver, Cell Line, Tumor, Mitochondria (PMID 39426658)
- aristolochic acid I results in increased necrotic cell death, in Kidney Tubules (PMID 39547317)
- [TRP53 protein affects the susceptibility to aristolochic acid I] which affects necrotic cell death, in Kidney Tubules, Proximal (PMID 31602497)
- aristolochic acid I results in increased negative regulation of ligase activity, in Testis (PMID 31009690)
- aristolochic acid I results in increased negative regulation of multicellular organism growth, in Body Regions (PMID 31009690)
- aristolochic acid I results in increased negative regulation of organ growth, in Testis (PMID 31009690)
- aristolochic acid I results in increased negative regulation of oxidoreductase activity, in Testis (PMID 31009690)
- aristolochic acid I results in increased negative regulation of pyruvate dehydrogenase activity, in Testis (PMID 31009690)
- aristolochic acid I results in increased negative regulation of superoxide dismutase activity, in Blood (PMID 34677723)
- aristolochic acid I results in increased positive regulation of alkaline phosphatase activity, in Testis (PMID 31009690)
- aristolochic acid I results in increased positive regulation of apoptotic process, in Testis, Germ Cells (PMID 26656393)
- aristolochic acid I results in increased positive regulation of apoptotic process, in Sertoli Cells, Cell Line (PMID 26656393)
- aristolochic acid I results in increased positive regulation of apoptotic process, in Kidney (PMID 34677723)
- aristolochic acid I results in increased positive regulation of cell migration, in Hepatocytes, Cell Line, Tumor (PMID 32898628)
- SB 290157 inhibits the reaction [aristolochic acid I results in increased positive regulation of cell migration], in Hepatocytes, Cell Line, Tumor (PMID 32898628)
- aristolochic acid I results in increased positive regulation of cell population proliferation, in Hepatocytes, Cell Line, Tumor (PMID 32898628)
- aristolochic acid I results in increased positive regulation of epithelial to mesenchymal transition, in Hepatocytes, Cell Line, Tumor (PMID 32898628)
- SB 290157 inhibits the reaction [aristolochic acid I results in increased positive regulation of epithelial to mesenchymal transition], in Hepatocytes, Cell Line, Tumor (PMID 32898628)
- aristolochic acid I results in increased positive regulation of gluconeogenesis, in Blood, Urine (PMID 39875057)
- aristolochic acid I results in increased positive regulation of macrophage chemotaxis, in Kidney (PMID 34677723)
- aristolochic acid I results in decreased positive regulation of organ growth, in Testis (PMID 26656393)
- aristolochic acid I results in increased positive regulation of phosphatase activity, in Testis (PMID 31009690)
- aristolochic acid I results in increased positive regulation of P-type sodium:potassium-exchanging transporter activity, in Testis, Mitochondria (PMID 31009690)
- aristolochic acid I results in increased positive regulation of secretion by cell, in Bone Marrow, Macrophages (PMID 34677723)
- [aristolochic acid I results in increased positive regulation of secretion by cell] which results in increased secretion of Biological Factors, in Bone Marrow, Macrophages (PMID 34677723)
- [[aristolochic acid I results in increased positive regulation of secretion by cell] which results in increased secretion of Biological Factors] which results in increased susceptibility to aristolochic acid I, in Kidney Tubules, Epithelial Cells (PMID 34677723)
- [[[aristolochic acid I results in increased positive regulation of secretion by cell] which results in increased secretion of Biological Factors] which results in increased susceptibility to aristolochic acid I] which results in increased expression of CASP3 protein modified form, in Kidney Tubules, Epithelial Cells (PMID 34677723)
- [[[aristolochic acid I results in increased positive regulation of secretion by cell] which results in increased secretion of Biological Factors] which results in increased susceptibility to aristolochic acid I] which results in increased expression of HAVCR1 protein, in Kidney Tubules, Epithelial Cells (PMID 34677723)
- [[[aristolochic acid I results in increased positive regulation of secretion by cell] which results in increased secretion of Biological Factors] which results in increased susceptibility to aristolochic acid I] which results in increased expression of NOX4 protein, in Kidney Tubules, Epithelial Cells (PMID 34677723)
- aristolochic acid I results in increased positive regulation of transferase activity, in Testis (PMID 31009690)
- aristolochic acid I results in increased P-type calcium transporter activity, in Testis, Mitochondria (PMID 31009690)
- aristolochic acid I results in increased P-type calcium transporter activity, in Testis, Cytosol (PMID 31009690)
- aristolochic acid I results in increased reactive oxygen species metabolic process, in Liver, Cell Line, Tumor, Intracellular Space (PMID 39426658)
- [aristolochic acid I results in increased reactive oxygen species metabolic process] which results in increased abundance of Reactive Oxygen Species, in Liver, Cell Line, Tumor, Intracellular Space (PMID 39426658)
- MitoTEMPO inhibits the reaction [[aristolochic acid I results in increased reactive oxygen species metabolic process] which results in increased abundance of Reactive Oxygen Species], in Liver, Cell Line, Tumor, Intracellular Space (PMID 39426658)
- aristolochic acid I affects regulation of mitochondrial membrane potential, in Liver, Cell Line, Tumor, Mitochondria (PMID 39426658)
- Ru265 inhibits the reaction [aristolochic acid I affects regulation of mitochondrial membrane potential], in Liver, Cell Line, Tumor, Mitochondria (PMID 39426658)
- aristolochic acid I affects regulation of primary metabolic process, in Testis (PMID 31009690)
- [aristolochic acid I affects regulation of primary metabolic process] which affects the abundance of 6-hydroxyhexanoic acid, in Testis (PMID 31009690)
- [aristolochic acid I affects regulation of primary metabolic process] which affects the abundance of Alanine, in Testis (PMID 31009690)
- [aristolochic acid I affects regulation of primary metabolic process] which affects the abundance of Arachidonic Acid, in Testis (PMID 31009690)
- [aristolochic acid I affects regulation of primary metabolic process] which affects the abundance of Dihydrotestosterone, in Testis (PMID 31009690)
- [aristolochic acid I affects regulation of primary metabolic process] which affects the abundance of Docosahexaenoic Acids, in Testis (PMID 31009690)
- [aristolochic acid I affects regulation of primary metabolic process] which affects the abundance of fumaric acid, in Testis (PMID 31009690)
- [aristolochic acid I affects regulation of primary metabolic process] which affects the abundance of Ketoglutaric Acids, in Testis (PMID 31009690)
- [aristolochic acid I affects regulation of primary metabolic process] which affects the abundance of Lysophosphatidylcholines, in Testis (PMID 31009690)
- [aristolochic acid I affects regulation of primary metabolic process] which affects the abundance of lysophosphatidylethanolamine, in Testis (PMID 31009690)
- [aristolochic acid I affects regulation of primary metabolic process] which affects the abundance of malic acid, in Testis (PMID 31009690)
- [aristolochic acid I affects regulation of primary metabolic process] which affects the abundance of monoisopropanolamine, in Testis (PMID 31009690)
- [aristolochic acid I affects regulation of primary metabolic process] which affects the abundance of Niacinamide, in Testis (PMID 31009690)
- [aristolochic acid I affects regulation of primary metabolic process] which affects the abundance of Oxaloacetic Acid, in Testis (PMID 31009690)
- [aristolochic acid I affects regulation of primary metabolic process] which affects the abundance of safingol, in Testis (PMID 31009690)
- [aristolochic acid I affects regulation of primary metabolic process] which affects the abundance of Spermidine, in Testis (PMID 31009690)
- [aristolochic acid I affects regulation of primary metabolic process] which affects the abundance of Spermine, in Testis (PMID 31009690)
- [aristolochic acid I affects regulation of primary metabolic process] which affects the abundance of Succinic Acid, in Testis (PMID 31009690)
- [aristolochic acid I affects regulation of primary metabolic process] which affects the abundance of Uric Acid, in Testis (PMID 31009690)
- [aristolochic acid I affects regulation of primary metabolic process] which results in decreased abundance of Acetylcarnitine, in Testis (PMID 31009690)
- [aristolochic acid I affects regulation of primary metabolic process] which results in decreased abundance of Carnitine, in Testis (PMID 31009690)
- [aristolochic acid I affects regulation of primary metabolic process] which results in decreased abundance of Glucose-6-Phosphate, in Testis (PMID 31009690)
- [aristolochic acid I affects regulation of primary metabolic process] which results in decreased abundance of Lactic Acid, in Testis (PMID 31009690)
- [aristolochic acid I affects regulation of primary metabolic process] which results in decreased abundance of Pyruvic Acid, in Testis (PMID 31009690)
- [aristolochic acid I affects regulation of primary metabolic process] which results in decreased abundance of tricarballylic acid, in Testis (PMID 31009690)
- [aristolochic acid I affects regulation of primary metabolic process] which results in increased abundance of Citric Acid, in Testis (PMID 31009690)
- [aristolochic acid I affects regulation of primary metabolic process] which results in increased abundance of Creatinine, in Testis (PMID 31009690)
- [aristolochic acid I affects regulation of primary metabolic process] which results in increased abundance of Glucose, in Testis (PMID 31009690)
- [aristolochic acid I affects regulation of primary metabolic process] which results in increased abundance of phytosphingosine, in Testis (PMID 31009690)
- [aristolochic acid I affects regulation of primary metabolic process] which results in increased abundance of Taurine, in Testis (PMID 31009690)
- aristolochic acid I results in increased superoxide anion generation, in Liver, Cell Line, Tumor, Mitochondria (PMID 39426658)
- [aristolochic acid I results in increased superoxide anion generation] which results in increased abundance of Superoxides, in Liver, Cell Line, Tumor, Mitochondria (PMID 39426658)
- Ru265 inhibits the reaction [[aristolochic acid I results in increased superoxide anion generation] which results in increased abundance of Superoxides], in Liver, Cell Line, Tumor, Mitochondria (PMID 39426658)
- aristolochic acid I results in decreased urate metabolic process, in Serum (PMID 26204831)
- aristolochic acid I results in decreased urate metabolic process, in Blood (PMID 31009690)
- [aristolochic acid I results in decreased urate metabolic process] which results in increased abundance of Urea, in Serum (PMID 26204831)
- [aristolochic acid I results in decreased urate metabolic process] which results in increased abundance of Urea, in Blood (PMID 31009690)
- baicalin inhibits the reaction [aristolochic acid I results in decreased urate metabolic process], in Serum (PMID 26204831)
- baicalin inhibits the reaction [[aristolochic acid I results in decreased urate metabolic process] which results in increased abundance of Urea], in Serum (PMID 26204831)
- AG 1879 inhibits the reaction [aristolochic acid I results in increased wound healing, spreading of cells], in Liver, Cell Line, Tumor (PMID 39426658)
- aristolochic acid I results in increased wound healing, spreading of cells, in Liver, Cell Line, Tumor (PMID 39426658)
- MitoTEMPO inhibits the reaction [aristolochic acid I results in increased wound healing, spreading of cells], in Liver, Cell Line, Tumor (PMID 39426658)
- [baicalin results in increased xenobiotic metabolic process] which results in increased metabolism of aristolochic acid I, in Liver (PMID 26204831)
